WDR5
Organism: Homo sapiens
Modification: acetylation
Protein name: WD repeat-containing protein 5

Substrates and sites (the sources may list a subunit or partner of the modifying enzyme):
H4C14: Lys9 [SIGNOR; PMID 20018852]; Lys17 [SIGNOR; PMID 16227571, 20018852]